Mcub (MGI:MGI:1914065)
Organism: Mus musculus
Type: Gene Ontology causal activity model

Other statements:
- Mcub (part of uniplex complex) [sequence orthology: GO_REF:0000008]